DNAM-1 signaling pathway leading to natural killer (NK) cell activation
DNAM-1 Activating Receptor and Its Ligands: How Do Viruses Affect the NK Cell-Mediated Immune Surveillance during the Various Phases of Infection?. Loredana Cifaldi, et al. Int J Mol Sci. 2019 Aug;20(15):3715. PMC6695959, F1

DNAM-1 signaling pathway leading to natural killer (NK) cell activation. (A) NK cell, not interacting with target cell, is not functional. FOXO1 negatively controls, at transcriptional level, many NK cell effector functions, including the cell homing and late-stage maturation. (B) When the immunological synapse is established between a NK cell and a target cell, several activating signal pathways trigger NK cell activation, including those mediated by DNAM-1. Upon the engagement of DNAM-1 with Nectin-2 or PVR activating ligands, expressed on the target cell, PKC phosphorylates the cytoplasmic domain of DNAM-1. At the same time ICAM-1, expressed on the target cell, binds LFA-1; thus promoting its conformational change; the recruitment of Fyn that phosphorylates the DNAM-1 cytoplasmic domain; and, as a consequence, the association of DNAM-1 with LFA-1. The DNAM-1 downstream signaling cascade leads to the phosphorylation of SLP-76 and Vav1, that induce the activation of PLCγ2 and, downstream, of ERK and AKT. This DNAM-1-dependent signaling cascade promotes the expression of genes involved in the degranulation and calcium (Ca2+) mobilization, leading to the NK cell activation. Activated AKT phosphorylates FOXO1, thus mediating the FOXO1 translocation from the nucleus to the cytoplasm, where it is degraded and inactivated. The expression of the immune checkpoint molecules TIGIT and CD96 renders NK cell functionally exhausted, since both receptors compete with DNAM-1 for the binding to the same activating ligands (indicated by black arrows).

Automatic matches of the figure's words to Homo sapiens gene names (unchecked): NECTIN2, PVR, ICAM1, TIGIT, CD96, FYN, VAV1
